Regulon: PrpR regulon
Organism: Idiomarina baltica OS145
Source: RegPrecise 3
Regulator type: Transcription factor
Regulation mode: repressor
Size: 5 genes in 1 operons
Method: comparative genomics reconstruction; positions are relative to the first gene's start codon
Biological process: Methylcitrate utilization
Effector: 2-methylcitrate
Regulator family: GntR/Others
Regulator locus tag: OS145_00715
Regulog: PrpR - Alteromonadales

Regulated operons:
Operon prpR-prpB-prpC-acnD-prpF
  Sites: ATTGTCGACAAT at -90 (score 5.8); TATGTCGACAAT at -17 (score 4.6)
  prpR (OS145_00715): Propionate catabolism transcriptional regulator, GntR family
  prpB (OS145_00710): Methylisocitrate lyase (EC 4.1.3.30)
  prpC (OS145_00705): 2-methylcitrate synthase (EC 2.3.3.5)
  acnD (OS145_00700): Aconitate hydratase, predicted 2-methylcitrate dehydratase FeS dependent (EC 4.2.1.79)
  prpF (OS145_00695): Aconitase accessory protein PrpF
